WHRN (deafness, autosomal recessive 31)
Signalling relations curated in SPIKE. Organism: Homo sapiens.

Member of: ALC (complex)
Upstream: MYO15A activates (+) WHRN by physical interaction [Belyantseva 2005, PMID 15654330]
Upstream: ADGRV1 activates (+) WHRN [Michalski 2007, PMID 17567809]
Interacts with: MYO7A [PMID 15590698]; USH2A [PMID 16301217]; LRP4 (Y2H) [PMID 12421765, 17145710]; MYO15A [PMID 17619105]